One subsystem of Ankrah2021 - Genome scale metabolic model of Drosophila gut microbe Acetobacter tropicalis (BioModels MODEL2002040004), a genome-scale metabolic model of Acetobacter tropicalis: 2 reactions and 2 genes.

1. Gamma-glutamylcysteine synthetase, EC 6.3.2.2
   ATP + L-Cysteine + L-Glutamate => ADP + gamma-L-Glutamyl-L-cysteine + H+ + Phosphate  (cytoplasm)
   Genes: AtDm6_2413

2. Glutathione synthetase, EC 6.3.2.3
   ATP + gamma-L-Glutamyl-L-cysteine + Glycine => ADP + Reduced glutathione + H+ + Phosphate  (cytoplasm)
   Genes: AtDm6_2365

Genes: AtDm6_2413, AtDm6_2365

Subsystem: Glutathione biosynthesis